MNXR179382: NMNNUCLEOSID-RXN

Reaction: alpha-D-ribofuranose 5-phosphate (MNXM1363910) + nicotinamide (MNXM216) = beta-nicotinamide D-ribonucleotide (MNXM355)
Not balanced or not checked.
Compounds:
- alpha-D-ribofuranose 5-phosphate (MNXM1363910; chebi:18189), C5H11O8P, charge 0, SMILES O=P(O)(O)OC[C@H]1O[C@H](O)[C@H](O)[C@@H]1O
- nicotinamide (MNXM216; chebi:17154), C6H6N2O, charge 0, SMILES NC(=O)C1=CC=CN=C1
- beta-nicotinamide D-ribonucleotide (MNXM355; chebi:14649), C11H14N2O8P, charge -1, SMILES NC(=O)C1=C[N+]([C@@H]2O[C@H](COP(=O)([O-])[O-])[C@@H](O)[C@H]2O)=CC=C1

The same reaction in each source database:
- ModelSEED rxn30740 (NMNNUCLEOSID-RXN; reac_529): Nicotinamide ribonucleotide = ribose-5-phosphate + Nicotinamide
